A biochemical reaction

[Equation]
2-alpha-D-Glucosyl-D-glucose + H2O <=> beta-D-Glucose + D-Glucose

[Compounds]
  H2O (C00001, H2O)
  D-Glucose (C00031, C6H12O6)
  beta-D-Glucose (C00221, C6H12O6)
  2-alpha-D-Glucosyl-D-glucose (C15548, C12H22O11)

[Substrate-product pairs]
  D-Glucose / 2-alpha-D-Glucosyl-D-glucose (RC00049)

Name of this reaction: kojibiose glucohydrolase (configuration-inverting)
KEGG reaction R12983

[Enzymes]
  kojibiose hydrolase (EC 3.2.1.216)
